Wnt16
Organism: Mus musculus
Protein name: Protein Wnt-16

Receptors in cell-cell communication lists:
Fzd6 (Frizzled-6): listed by Cain 2020, OmniPath ligrecextra, Skelly 2018; stimulation; PMID 32196115
Fzd1+Lrp5: listed by CellChatDB v2, LIANA mouse consensus; WNT signalling; secreted signaling; KEGG: mmu04310; PMID 23209147
Fzd1+Lrp6: listed by CellChatDB v2, LIANA mouse consensus; WNT signalling; secreted signaling; KEGG: mmu04310; PMID 23209147
Fzd10+Lrp5: listed by CellChatDB v2, LIANA mouse consensus; WNT signalling; secreted signaling; KEGG: mmu04310; PMID 23209147
Fzd10+Lrp6: listed by CellChatDB v2, LIANA mouse consensus; WNT signalling; secreted signaling; KEGG: mmu04310; PMID 23209147
Fzd2+Lrp5: listed by CellChatDB v2, LIANA mouse consensus; WNT signalling; secreted signaling; KEGG: mmu04310; PMID 23209147
Fzd2+Lrp6: listed by CellChatDB v2, LIANA mouse consensus; WNT signalling; secreted signaling; KEGG: mmu04310; PMID 23209147
Fzd3+Lrp5: listed by CellChatDB v2, LIANA mouse consensus; WNT signalling; secreted signaling; KEGG: mmu04310; PMID 23209147
Fzd3+Lrp6: listed by CellChatDB v2, LIANA mouse consensus; WNT signalling; secreted signaling; KEGG: mmu04310; PMID 23209147
Fzd4+Lrp5: listed by CellChatDB v2, LIANA mouse consensus; WNT signalling; secreted signaling; KEGG: mmu04310; PMID 23209147
Fzd4+Lrp6: listed by CellChatDB v2, LIANA mouse consensus; WNT signalling; secreted signaling; KEGG: mmu04310; PMID 23209147
Fzd5+Lrp5: listed by CellChatDB v2, LIANA mouse consensus; WNT signalling; secreted signaling; KEGG: mmu04310; PMID 23209147
Fzd5+Lrp6: listed by CellChatDB v2, LIANA mouse consensus; WNT signalling; secreted signaling; KEGG: mmu04310; PMID 23209147
Fzd6+Lrp5: listed by CellChatDB v2, LIANA mouse consensus; WNT signalling; secreted signaling; KEGG: mmu04310; PMID 23209147
Fzd6+Lrp6: listed by CellChatDB v2, LIANA mouse consensus; WNT signalling; secreted signaling; KEGG: mmu04310; PMID 23209147
Fzd7+Lrp5: listed by CellChatDB v2, LIANA mouse consensus; WNT signalling; secreted signaling; KEGG: mmu04310; PMID 23209147
Fzd7+Lrp6: listed by CellChatDB v2, LIANA mouse consensus; WNT signalling; secreted signaling; KEGG: mmu04310; PMID 23209147
Fzd8+Lrp5: listed by CellChatDB v2, LIANA mouse consensus; WNT signalling; secreted signaling; KEGG: mmu04310; PMID 23209147
Fzd8+Lrp6: listed by CellChatDB v2, LIANA mouse consensus; WNT signalling; secreted signaling; KEGG: mmu04310; PMID 23209147
Fzd9+Lrp5: listed by CellChatDB v2, LIANA mouse consensus; WNT signalling; secreted signaling; KEGG: mmu04310; PMID 23209147
Fzd9+Lrp6: listed by CellChatDB v2, LIANA mouse consensus; WNT signalling; secreted signaling; KEGG: mmu04310; PMID 23209147
Fzd1 (Frizzled-1): listed by OmniPath ligrecextra; stimulation
Lrp5 (Low-density lipoprotein receptor-related protein 5): listed by ConnectomeDB2025; PMID 26861315